Pathway figure: Therapeutic Targeting of GSK3Beta-Regulated Nrf2 and NFKB Signaling Pathways by Salvianolic Acid A Ameliorates Peritoneal Fibrosis
Paper: Therapeutic Targeting of GSK3β-Regulated Nrf2 and NFκB Signaling Pathways by Salvianolic Acid A Ameliorates Peritoneal Fibrosis. Fan Zhou, et al. Front Med (Lausanne). 2022;9:804899. PMC8936188, F7
Text mining of the figure suggests these Homo sapiens genes: STAG1, PDF, PFDN1, GDF15, GABPA, NFE2L2, NFKB1, RELA, RELB, REL, NFKB2

Caption: A schematic diagram depicts the molecular mechanism underlying the protective effect of Sal A, the active ingredient of Salvia miltiorrhiza, on peritoneal fibrosis, inflammation, and oxidative injury in murine models of peritoneal dialysis. As a key active component of Salvia miltiorrhiza, Sal A is able to directly bind to and inhibit GSK3β (). GSK3β is a convergent point of myriad pathways modifying the severity of peritoneal fibrosis, including the NFκB directed inflammatory response pathway and the Nrf2 antioxidant pathway. Inhibition of GSK3β by Sal A mitigates NFκB phosphorylation and activation and reinforces Nrf2 antioxidant self-defense in peritoneal mesothelial cells and thereby attenuates inflammation, maladaptive angiogenesis and oxidative damage in peritoneum exposed to the hypertonic PDF, resulting in an improved peritoneal fibrosis.
